YNCN0004W (SGD:S000006744)
GO-CAM causal activity model. Organism: Saccharomyces cerevisiae S288C.

Annotated activities:
- YNCN0004W acts in translational elongation [PMID 9023104]
- YNCN0004W has triplet codon-amino acid adaptor activity [PMID 9023104]
Other statements:
- YNCN0004W (located in cytosol) [PMID 9023104]